E3 ubiquitin ligases and deubiquitinating enzymes in hepatocellular carcinoma
The role of e3 ubiquitin ligases and deubiquitinating enzymes in hepatocellular carcinoma. Lei Wang, et al. Cell Biol Toxicol. 2026 May 9;42(1). PMC13323521, F3

The regulatory network of key molecules in the ubiquitin–proteasome pathway in the progression of HCC

Candidate Homo sapiens genes, from OCR of the figure and alias matching: SOCS1, TRIM7, HDLBP, NEK2, APC, CTNNB1, MYH9, TWIST1, ITCH
